MNXR191533: reaction in the MetaNetX namespace

Reaction: 2 L-dehydroascorbate + O2 = 2 cyclic-2,3-O-oxalyl-L-threonate
Mass and charge balanced.
Compounds:
- L-dehydroascorbate (MNXM1108063; chebi:58539), C6H5O6, charge -1, SMILES O=C1O[C-]([C@@H](O)CO)C(=O)C1=O
- O2 (MNXM735438; chebi:15379), O2, charge 0, SMILES O=O
- cyclic-2,3-O-oxalyl-L-threonate (MNXM11222; metacycM:CPD-13914), C6H5O7, charge -1, SMILES O=C1OC(CO)C(C(=O)[O-])OC1=O

The same reaction in each source database:
- MetaCyc RXN-12869: 2 dehydroascorbate + dioxygen => 2 cyclic-2,3-O-oxalyl-L-threonate
